# CDC42SE2
Organism: Homo sapiens
Identifier: Q9NRR3
Protein name: CDC42 small effector protein 2

Regulation collected from pathway and interaction resources:
FOXP3 (Forkhead box protein P3) regulates transcription of CDC42SE2 [HTRIdb; PMID 20554955]
Binding partners, no direction known: CDC42 [HINT, Lit-BM-17; PMID 10816584, 26496610, 33961781]

Intercellular roles and location: intracellular, plasma membrane